MetaCyc pathway class: Porphyrin Compound Biosynthesis

ModelSEED biochemistry holds 124 reactions in this class.

Broader classes: Cofactor, Prosthetic Group, Electron Carrier, and Vitamin Biosynthesis

Narrower classes: Chlorophyll a Biosynthesis; Chlorophyll Biosynthesis; Chlorophyllide a Biosynthesis; Heme b Biosynthesis; Heme Biosynthesis; Tetrapyrrole Biosynthesis

Pathways whose reactions all fall in this class (26):
- 3,8-divinyl-chlorophyllide a biosynthesis I (aerobic, light-dependent) (11 reactions)
- 3,8-divinyl-chlorophyllide a biosynthesis II (anaerobic) (12 reactions)
- 3,8-divinyl-chlorophyllide a biosynthesis III (aerobic, light independent) (10 reactions)
- bacteriochlorophyll a biosynthesis (17 reactions)
- bacteriochlorophyll b biosynthesis (7 reactions)
- bacteriochlorophyll c biosynthesis (19 reactions)
- bacteriochlorophyll d biosynthesis (15 reactions)
- bacteriochlorophyll e biosynthesis (31 reactions)
- chlorophyll a biosynthesis I (3 reactions)
- chlorophyll a biosynthesis II (6 reactions)
- chlorophyll a biosynthesis III (2 reactions)
- chlorophyll cycle (10 reactions)
- heme a biosynthesis (5 reactions)
- heme b biosynthesis I (aerobic) (5 reactions)
- heme b biosynthesis II (anaerobic) (4 reactions)
- heme b biosynthesis III (from siroheme) (3 reactions)
- heme b biosynthesis IV (Gram-positive bacteria) (5 reactions)
- heme d1 biosynthesis (3 reactions)
- siroheme amide biosynthesis (2 reactions)
- siroheme biosynthesis (4 reactions)
- superpathay of heme b biosynthesis from glutamate (13 reactions)
- superpathway of b heme biosynthesis from glycine (9 reactions)
- superpathway of bacteriochlorophyll a biosynthesis (33 reactions)
- superpathway of heme b biosynthesis from uroporphyrinogen-III (7 reactions)
- tetrapyrrole biosynthesis I (from glutamate) (8 reactions)
- tetrapyrrole biosynthesis II (from glycine) (4 reactions)